# Autoimmune Lymphoproliferative Syndrome
Organism: Homo sapiens
Source: DisGeNet, disease

Members (6):
CASP10, CASP8, FAS, FASLG, NRAS, PRKCD